Caption: Biosynthetic pathway of spinosyn A in S. spinosa (, ). SpnA–E together constitute a polyketide synthase (PKS) system.
Paper: Investigation of the mechanism of the SpnF-catalyzed [4+2]-cycloaddition reaction in the biosynthesis of spinosyn A. Byung-sun Jeon, et al. Proc Natl Acad Sci U S A. 2017 Sep 26;114(39):10408-10413. PMC5625926, F1
Pathway figure: Biosynthetic pathway of spinosyn A in S
